4-hydroxyamphetamine (cpd31621) in ModelSEED biochemistry

formula C9H14NO, charge 1, mass 152.216; SMILES CC([NH3+])Cc1ccc(O)cc1; InChIKey GIKNHHRFLCDOEU-UHFFFAOYSA-O

Synonyms: 4-(2-aminopropyl)phenol; alpha-methyltyramine; hydroxyamfetamine; hydroxyamphetamine; norpholedrine; oxamphetamine; p-hydroxyamphetamine; para-hydroxyamphetamine

MetaCyc CPD-20954

Formed in:
- H2O + 4-hydroxynorephedrine => O2 + L-Ascorbate + H+ + 4-hydroxyamphetamine (rxn44131)
- O2 + Amphetamine + Reduced flavin <=> H2O + H+ + Flavin + 4-hydroxyamphetamine (rxn44275)
Consumed in:
- O2 + 2 L-Ascorbate + 4-hydroxyamphetamine => H2O + 2 H+ + 2 Ascorbate radical + 4-hydroxynorephedrine (rxn60480)